Lihuanodin biosynthetic gene cluster from Lihuaxuella thermophila  (MIBiG BGC0003059)

Organism: Lihuaxuella thermophila  (NCBI taxon 1173111)
Biosynthetic class: ribosomal, RiPP (RiPP type Lasso peptide; peptidases lihB2; precursor peptide lihA, core METYQVPELIEIGSFEEMTLGSKYSDTADESSYRW; other crosslink between residues 1 and 9 (isopeptide bond with threaded tail))
Locus: SEN48742.1, positions 114370-117816. Evidence linking the locus to the compound: Heterologous expression [doi:10.1021/jacs.1c05017]
Annotation: completeness unknown, quality medium, entry retired (validation failed).

Compounds
Lihuanodin: class Macrocyclic; moieties threaded [1]rotaxane, Aspartimide; structure evidence: Mass spectrometry [doi:10.1021/jacs.1c05017]; NMR [doi:10.1021/jacs.1c05017]

Annotated genes
lihM (SEN48662.1): protein-L-isoaspartate(D-aspartate) O-methyltransferase
lihA (SEN48697.1): hypothetical protein
lihC (SEN48706.1): Asparagine synthetase B (glutamine-hydrolyzing)
lihB1 (SEN48742.1): Coenzyme PQQ synthesis protein D (PqqD)
lihB2 (SEN48763.1): lasso peptide peptidase

References: doi:10.1021/jacs.1c05017